# Kitasamycin
KEGG drug group DG01203

## Class
* Antibacterial
* DG01551  Macrolide antibiotic
* DG01876  16-Membered ring macrolide antibiotic

## Members
* D02000  Kitasamycin tartrate (JP18)
* D01614  Acetylkitasamycin (JP18)
* D02269  Kitasamycin (JP18/USAN)
